# Deleted entry
EC 2.5.1.12
Class: Transferases > Transferring alkyl or aryl groups, other than methyl groups > Transferring alkyl or aryl groups, other than methyl groups (only sub-subclass identified to date)

[Comment]
Deleted entry: glutathione S-alkyltransferase. Now included with EC 2.5.1.18 glutathione transferase

[History]
EC 2.5.1.12 created 1972, deleted 1976
